MNXR164886: phospholipase C

Reaction: 1-acyl-2-(5Z,8Z,11Z,14Z-eicosatetraenoyl)-sn-glycero-3-phosphocholine + H2O = phosphocholine + an 1-acyl-2-arachidonoyl-sn-glycerol
Not balanced or not checked.
EC numbers: 3.1.4.3 (phospholipase C)

The same reaction in each source database:
- MetaCyc RXN-20534: a 1-acyl-2-arachidonoyl-phosphatidylcholine + H2O => an 1-acyl-2-arachidonoyl-sn-glycerol + phosphocholine + H+
